Pathway activity measured with luciferase reporters for canonical signaling (STF)
Robinow syndrome skeletal phenotypes caused by the WNT5AC83S variant are due to dominant interference with chondrogenesis. Sarah J Gignac, et al. Hum Mol Genet. 2019 Jul 15;28(14):2395-2414. PMC6606851, F8

Pathway activity measured with luciferase reporters for canonical signaling (STF). (A) Wild-type WNT5A plasmid significantly inhibits endogenous canonical WNT signaling; however, WNT5AC83S is a less effective antagonist (a). (B) The wtWNT5A and variant plasmid were able to equally antagonize STF activity induced by LiCl (b). (C) WNT3A protein is a strong activator of canonical signaling via Frizzled-LRP dimers and this activity is significantly reduced by wtWNT5A but not by WNT5AC83S (bars with dashed outline; c). The addition of Ror2-expressing plasmid alone did change STF activity (bar 3). However, when Ror2 was added with WNT3A, the activation was greatly reduced, presumably facilitated by binding of endogenous WNT ligands (bar 4, c’). The addition of mutant DNA in combination with Ror2 and WNT3A significantly inhibited activity (bar 10, c’). Thus, WNT5AC83S may become a more potent inhibitor of canonical signaling when there is an excess of Ror2 receptors (c’). One-way ANOVA post hoc test, *P < 0.05, **P < 0.01, ***P < 0.001. APC, Adenomatous Polyposis Coli; DVL, Dishevelled; FZD, Frizzled receptor; GSK3β, glycogen synthase kinase 3 β; LEF/TCF, Lymphoid Enhancer Factor/T-cell Factor; LiCl, lithium chloride; LRP, Low-density Lipoprotein receptor Related Protein; mut, mutant; RLU, relative light units; ROR2, Receptor Tyrosine kinase-like Orphan Receptor 2; wt, wild-type.

Possible Homo sapiens genes, matched automatically to the figure's text: WNT5A, ROR2, GSK3B, APC, CTNNB1, WNT3A
